MNXR153861: 2 hydroxy 3 methylpentanoate dehydrogenase

Reaction: 2 hydroxy 3 methyl pentanoate (MNXM1091698) + NAD(+) (MNXM8) = NADH (MNXM10) + 3-methyl-2-oxopentanoate (MNXM1363844)
Not balanced or not checked.
Compounds:
- 2 hydroxy 3 methyl pentanoate (MNXM1091698; biggM:2h3mp)
- NAD(+) (MNXM8; chebi:57540), C21H26N7O14P2, charge -1, SMILES NC(=O)C1=CC=C[N+]([C@@H]2O[C@H](COP(=O)([O-])OP(=O)([O-])OC[C@H]3O[C@@H](N4C=NC5=C4N=CN=C5N)[C@H](O)[C@@H]3O)[C@@H](O)[C@H]2O)=C1
- NADH (MNXM10; chebi:57945), C21H27N7O14P2, charge -2, SMILES NC(=O)C1=CN([C@@H]2O[C@H](COP(=O)([O-])OP(=O)([O-])OC[C@H]3O[C@@H](N4C=NC5=C4N=CN=C5N)[C@H](O)[C@@H]3O)[C@@H](O)[C@H]2O)C=CC1
- 3-methyl-2-oxopentanoate (MNXM1363844; chebi:28654), C6H9O3, charge -1, SMILES CCC(C)C(=O)C(=O)[O-]

The same reaction in each source database:
- BiGG 2H3MPDH (2 hydroxy 3 methylpentanoate dehydrogenase): Nicotinamide adenine dinucleotide + 2 hydroxy 3 methyl pentanoate = (S)-3-Methyl-2-oxopentanoate + H+ + Nicotinamide adenine dinucleotide - reduced
